a reduced flavorubredoxin (cpd48933) in ModelSEED biochemistry

formula FeR8, charge 2; SMILES *[*][Fe+2]([*]*)([*]*)[*]*

MetaCyc Reduced-Flavorubredoxins

Consumed in:
- NAD + H+ + 2 a reduced flavorubredoxin <=> NADH + 2 an oxidized flavorubredoxin (rxn57835)
- 2 H+ + 2 NO + 2 a reduced flavorubredoxin <=> H2O + Nitrous oxide + 2 an oxidized flavorubredoxin (rxn58160)